Level of organisation: Cellular
Cell type: bronchial epithelial cell
Component: process cell death (GO:0008219), object bronchial epithelial cell (CL:0002328), action increased
Upstream events: Increase, Cytotoxicity (club cells)
Downstream events: Increase, Regenerative cell proliferation (terminal bronchiolar epithelial cells)

Name: Increase, Necrosis (terminal bronchiolar cells)
Key event 733, AOP-Wiki

Part of:
- Cytotoxicity leading to bronchioloalveolar adenomas and carcinomas (in mouse) (AOP 109, as key event)